Organism: Campylobacter curvus 525.92
EC: 2.3.1.129
Specific function: Involved in the biosynthesis of lipid A, a phosphorylated glycolipid that anchors the lipopolysaccharide to the outer membrane of the cell.
Domains: Hexapep; (PF00132), Acetyltransf_11 (PF13720)

## Associated metabolites
Lipopolysaccharide

## Pathways
Cationic antimicrobial peptide (CAMP) resistance (map01503); lipid IV(A) biosynthesis; Lipopolysaccharide biosynthesis (map00540)

## Gene Ontology
Biological process: lipid A biosynthetic process
Cellular component: cytoplasm
Molecular function: acyl-[acyl-carrier-protein]-UDP-N-acetylglucosamine O-acyltransferase activity

Protein: Acyl-[acyl-carrier-protein]--UDP-N-acetylglucosamine O-acyltransferase (gene LPXA, UniProt A7GWE8, HMDBP13807); also called UDP-N-acetylglucosamine acyltransferase